Organism: Homo sapiens

Receptors in cell-cell communication lists:
1. CD226 (CD226 antigen): listed by CellChatDB (via LIANA), CellChatDB v2, CellPhoneDB (via LIANA), CellPhoneDB v5, ConnectomeDB2025, ICELLNET (via LIANA), ICELLNET v2, LRdb, NicheNet v1, NicheNet v2, OmniPath ligrecextra, connectomeDB2020; [this ligand] signalling; cell-cell contact; KEGG: hsa04514; Signaling by Poliovirus receptor; ligand-receptor; Checkpoint: Nectin; plasma membrane; secreted ligand; stimulation; PMID 15607800, 24440149, 15034010, 24658051, 30591568, 12913096, 21982860, 31253644, 33670993
2. TIGIT (T-cell immunoreceptor with Ig and ITIM domains): listed by CellChatDB (via LIANA), CellChatDB v2, CellPhoneDB v5, ConnectomeDB2025, ICELLNET (via LIANA), ICELLNET v2, LRdb, NicheNet v1, NicheNet v2, OmniPath ligrecextra, connectomeDB2020; [this ligand] signalling; cell-cell contact; KEGG: hsa04514; Signaling by Poliovirus receptor; ligand-receptor; Checkpoint: Nectin; plasma membrane; secreted ligand; stimulation; PMID 19815499, 24987108, 27192565, 24658051, 21982860, 30591568, 28515320, 22421438
3. CD96 (T-cell surface protein tactile): listed by CellPhoneDB (via LIANA), CellPhoneDB v5, ConnectomeDB2025, ICELLNET (via LIANA), ICELLNET v2, LRdb, NicheNet v2, OmniPath ligrecextra, connectomeDB2020; Signaling by Poliovirus receptor; ligand-receptor; Checkpoint: Nectin; plasma membrane; secreted ligand; PMID 9626554, 17971293, 15034010, 24658051, 19056733, 33961781, 30528596
4. NECTIN3 (Nectin-3): listed by ConnectomeDB2025, HPMR (via LIANA), LRdb, NicheNet v1, NicheNet v2, connectomeDB2020; plasma membrane; secreted ligand; predicted; PMID 12011057, 11544254, 19011627
5. KIR2DL5A (Killer cell immunoglobulin-like receptor 2DL5A): listed by CellPhoneDB v5, Cellinker (via LIANA), ICELLNET v2, NicheNet v2, OmniPath ligrecextra; ligand-receptor; inhibitory; HLA recognition: KIR; PMID 32822567, 35922511
6. PVRIG (Transmembrane protein PVRIG): listed by ICELLNET (via LIANA), NicheNet v2, connectomeDB2020; plasma membrane; secreted ligand; PMID 30659055
7. KIR2DL5B (Killer cell immunoglobulin-like receptor 2DL5B): listed by ConnectomeDB2025, ICELLNET v2; HLA recognition: KIR; PMID 32822567, 36377656
8. NECTIN4 (Nectin-4): listed by Cellinker (via LIANA), NicheNet v2
9. CDH1 (Cadherin-1): listed by NicheNet v1; predicted
10. NECTIN1 (Nectin-1): listed by NicheNet v1; predicted
11. TNFRSF12A (Tumor necrosis factor receptor superfamily member 12A): listed by NicheNet v1; predicted
12. VTN (Vitronectin): listed by NicheNet v1; most lists have ligand and receptor the other way round; predicted

Ligand: PVR
Protein name: Poliovirus receptor